3 reactions in ModelSEED biochemistry, ordered through shared intermediates.

1. rxn00253 | erythro-3-hydroxy-Ls-aspartate ammonia-lyase (oxaloacetate-forming) | erythro-3-Hydroxy-L-aspartate => NH3 + Oxaloacetate | EC 4.3.1.20; dG'0 -7.5 +/- 0.5 kcal/mol (eQuilibrator)
2. rxn00335 | erythro-3-hydroxy-Ls-aspartate glyoxylate-lyase (glycine-forming) | erythro-3-Hydroxy-L-aspartate <=> Glycine + Glyoxalate | EC 4.1.3.14; dG'0 0.8 +/- 0.7 kcal/mol (eQuilibrator)
3. rxn19863 | glycolate:(acceptor) 2-oxidoreductase | Glycolate + Acceptor <=> Glyoxalate + Donor-H2 | EC 1.1.99.14

These steps belong to the MetaCyc pathway glycolate and glyoxylate degradation III.
Classes: Glycolate Degradation; Carboxylate Degradation; Degradation/Utilization/Assimilation